Tybamate (USAN/INN)
KEGG drug D06260
Also called: Solacen (TN)

Properties
- Formula: C13H26N2O4
- Exact mass: 274.1893
- Mol weight: 274.36

Efficacy
- Minor tranquilizer

Cross-references
- CAS: 4268-36-4
- PubChem: 47207918
- LigandBox: D06260
- NIKKAJI: J8.698C
